Pathway figure: Metabolic pathways constructed in yeast for 3-HP production
Paper: Metabolic Engineering of Yeast for the Production of 3-Hydroxypropionic Acid. Rong-Yu Ji, et al. Front Microbiol. 2018;9:2185. PMC6160737, F1
Possible Homo sapiens genes, matched automatically to the figure's text: PDHX, DLD, PDHA1, PDHB, DLAT, CIT, PDHA2, BCL2A1, ADH4

Caption: Metabolic pathways constructed in yeast for 3-HP production. Malonyl-CoA reductase pathway is shown in green, and β-alanine pathway is shown in purple. G3P, glyceraldehyde 3-phosphate; 3PG, 3-phosphoglycerate; GYC, glyoxylate cycle; TCA, tricarboxylic acid cycle; AAT2, aspartate aminotransferase 2; ACC1∗∗, Snf1 deregulated acetyl-CoA carboxylase (two site mutations, one is Ser659→Ala, the other is Ser1157→Ala); ACS, acetyl-CoA synthetase; ACSse, acetylation-insensitive acetyl-CoA synthetase from Salmonella enterica; ADH2, alcohol dehydrogenase 2; ALD6, NADP-dependent aldehyde dehydrogenase; ALT, alanine aminotransferase; BcBAPAT, β-alanine-pyruvate aminotransferase from Bacillus cereus; CIT, citrate synthase; EcHPDH, 3-hydroxypropionate dehydrogenase from E. coli; GAPN, NADP-dependent G3P dehydrogenase; CaMCR, malonyl-CoA reductase from Chloroflexus aurantiacus; MLS1, cytosolic malate synthase; PDC1, pyruvate decarboxylase; PDH, pyruvate dehydrogenase complex; PYC1/2, pyruvate carboxylase 1/2; TcPAND, aspartate decarboxylase from Tribolium castaneum.
